Target: HSPD1
Organism: Homo sapiens
Identifier: P10809
Protein name: 60 kDa heat shock protein, mitochondrial

Regulation collected from pathway and interaction resources:
- HSPE1 (10 kDa heat shock protein, mitochondrial) inhibits HSPD1 [BioGRID, HINT, HPRD, Lit-BM-17, Wang; PMID 14717702, 10205158, 11050098, 12387818, 19004824, 25918392, 32317635, 37293102, 18319262]
- ESR1 (Estrogen receptor) activates HSPD1 [SPIKE; PMID 11085516]
- HSP90AA1 (Heat shock protein HSP 90-alpha) activates HSPD1 [DIP, Wang; PMID 8776728]
- MYC (Myc proto-oncogene protein) activates HSPD1 [SPIKE, Wang; PMID 10737792]
- PRKACA (cAMP-dependent protein kinase catalytic subunit alpha) acts on HSPD1 [HPRD, PhosphoPoint; PMID 9724719]
- Signalling regulators without a cited paper, each activates HSPD1: ACTL6A, CD14, KAT2A, KAT5, MAX, RUVBL1, RUVBL2, SUPT3H, SUPT7L, TAF10, TAF12, TAF9, TRRAP [Wang]
- Signalling regulators without a cited paper, each acts on HSPD1: ATM [SPIKE]
- MYC (Myc proto-oncogene protein) induces transcription of HSPD1 [DoRothEA-A, ENCODE-proximal, ExTRI, GEREDB, HTRI, HTRIdb, ReMap, RegNetwork, TFactS, TRED, DoRothEA confidence A; PMID 11085504, 11983916, 12695333, 14519204, 19022255, 21995449]
- ESR1 (Estrogen receptor) regulates transcription of HSPD1 [HTRIdb; PMID 18414489]
- FOXP3 (Forkhead box protein P3) regulates transcription of HSPD1 [HTRIdb; PMID 20554955]
- GATA3 (Trans-acting T-cell-specific transcription factor GATA-3) induces transcription of HSPD1 [HTRI, HTRIdb, DoRothEA confidence D; PMID 19559773]
- NFKB1 complex induces transcription of HSPD1 [ExTRI, NTNU.Curated; PMID 19945465]
- NFKB1+NFKB2 complex induces transcription of HSPD1 [ExTRI, NTNU.Curated; PMID 19945465]
- NFKB1+REL complex induces transcription of HSPD1 [ExTRI, NTNU.Curated; PMID 19945465]
- NFKB1+RELA complex induces transcription of HSPD1 [ExTRI, NTNU.Curated; PMID 19945465]
- NFKB1+RELB complex induces transcription of HSPD1 [ExTRI, NTNU.Curated; PMID 19945465]
- NFKB2 complex induces transcription of HSPD1 [ExTRI, NTNU.Curated; PMID 19945465]
- NFKB2+REL complex induces transcription of HSPD1 [ExTRI, NTNU.Curated; PMID 19945465]
- NFKB2+RELA complex induces transcription of HSPD1 [ExTRI, NTNU.Curated; PMID 19945465]
- NFKB2+RELB complex induces transcription of HSPD1 [ExTRI, NTNU.Curated; PMID 19945465]
- POU5F1 (POU domain, class 5, transcription factor 1) induces transcription of HSPD1 [ExTRI, NTNU.Curated; PMID 21995449]
- REL complex induces transcription of HSPD1 [ExTRI, NTNU.Curated; PMID 19945465]
- RELA (Transcription factor p65) induces transcription of HSPD1 [ExTRI, NTNU.Curated; PMID 19945465]
- RELA complex induces transcription of HSPD1 [ExTRI, NTNU.Curated; PMID 19945465]
- RELA+RELB complex induces transcription of HSPD1 [ExTRI, NTNU.Curated; PMID 19945465]
- RELB complex induces transcription of HSPD1 [ExTRI, NTNU.Curated; PMID 19945465]
- REL+RELA complex induces transcription of HSPD1 [ExTRI, NTNU.Curated; PMID 19945465]
- REL+RELB complex induces transcription of HSPD1 [ExTRI, NTNU.Curated; PMID 19945465]
- RUNX3 (Runt-related transcription factor 3) represses transcription of HSPD1 [SIGNOR, TRRUST, DoRothEA confidence D; PMID 17956589]
- Transcription factors without a cited paper, each regulates transcription of HSPD1: E2F1 [PAZAR, RegNetwork, TRED, DoRothEA confidence A]
- hsa-miR-1-3p targets the mRNA of HSPD1 [miR2Disease, miRTarBase, miRecords; PMID 17715156, 23226300]
- Binding partners, no direction known: ALDH2 [HPRD, SPIKE; PMID 12387818, 16189514]; APP [HINT, InnateDB; PMID 21832049]; BAK1 [HPRD, SPIKE; PMID 12070120, 16189514]; BRCA1 [InnateDB, Lit-BM-17; PMID 21988832]; CA2 [HPRD, SPIKE; PMID 10811634, 9890926, 16189514]; CASP3 [BioGRID, Cui2007, HPRD, SPIKE; PMID 10205159, 10205158, 16189514]; CASP6 [Cui2007, SPIKE; PMID 16189514]; CDH1 [Lit-BM-17, SPIKE; PMID 16212417, 17145710]; CEP70 [HINT, IntAct; PMID 26871637, 25416956]; CFTR [HINT, IntAct, SPIKE; PMID 17110338, 26618866, 29924966, 35156780, 17145710]; DHFR [HPRD, SPIKE; PMID 8559246, 8976559, 16189514]; FHIT [HPRD, Lit-BM-17; PMID 19004824, 18319262]; HSPD1 [HINT, HPRD; PMID 25918392, 32317635, 33506187, 34285302, 37293102, 11488911]; JUN [HINT, IntAct; PMID 25609649, 32814053]; LZTS2 [HINT, IntAct; PMID 25910212, 21516116, 25416956]; MAPK6 [SPIKE; PMID 20936779]; TLR1 [HPRD, InnateDB; PMID 16482509]; TLR4 [AlzPathway, Wang; PMID 19388207]

Intercellular roles and location: ecm, extracellular, intracellular